MNXR170680: reaction in the MetaNetX namespace

Reaction: 4 Fe(III)-[cytochrome cL] + methanol + H2O = 4 Fe(II)-[cytochrome cL] + formate
Not balanced or not checked.
Compounds:
- Fe(III)-[cytochrome cL] (MNXM1090584; rheaG:12863)
- methanol (MNXM729799; chebi:17790), CH4O, charge 0, SMILES [H]OC([H])([H])[H]
- H2O (WATER; mnx:WATER), H2O, charge 0, SMILES [H]O[H]
- Fe(II)-[cytochrome cL] (MNXM1090585; rheaG:12864)
- formate (MNXM39; chebi:15740), CHO2, charge -1, SMILES [H]C(=O)[O-]

The same reaction in each source database:
- Rhea 56272: 4 Fe(III)-[cytochrome cL] + methanol + H2O = 4 Fe(II)-[cytochrome cL] + formate + 5 H(+)
